Enzyme: Transferred to 3.4.21.103
EC 3.4.23.27
Class: Hydrolases > Acting on peptide bonds (peptidases) > Aspartic endopeptidases

Comment:
- Transferred entry: physaropepsin. Now EC 3.4.21.103, physarolisin

History:
- EC 3.4.23.27 created 1992 (EC 3.4.23.6 created 1992 (EC 3.4.23.6 created 1961 as EC 3.4.4.17, transferred 1972 to EC 3.4.23.6, modified 1981 [EC 3.4.23.7, EC 3.4.23.8, EC 3.4.23.9, EC 3.4.23.10, EC 3.4.99.1, EC 3.4.99.15 and EC 3.4.99.25 all created 1972 and incorporated 1978], part incorporated 1992), deleted 2003
